One subsystem of Pseudomonas aeruginosa PA14 (BioModels MODEL2205090001), a genome-scale metabolic model of Pseudomonas aeruginosa UCBPP-PA14: 7 reactions and 8 genes.
The model assigns no subsystems; reactions are grouped by the KEGG pathway of their KEGG reaction, so a group may be only a fragment of its pathway.

- ATP + D-Glucose => ADP + D-Glucose 6-phosphate + H+ in the cytosol. Hexokinase (D-glucose:ATP) (EC 2.7.1.2, 2.7.1.1), encoded by PA14_22930. Rhea 17825, 17826; KEGG R00299; MetaNetX MNXR100612.
- D-Glucose 1-phosphate <=> D-Glucose 6-phosphate in the cytosol. Phosphoglucomutase (EC 5.4.2.5, 5.4.2.2, 5.4.2.8), encoded by PA14_70270. KEGG R08639; MetaNetX MNXR102548.
- Myo-Inositol + NAD+ => H+ + NADH + 2-Inosose in the cytosol. Inositol 2-dehydrogenase (EC 1.1.1.18), encoded by PA14_02930. Rhea 16949, 16950; KEGG R01183; MetaNetX MNXR100842.
- DTTP + D-Glucose 1-phosphate + H+ => DTDPglucose + Diphosphate in the cytosol. Glucose-1-phosphate thymidylyltransferase (EC 2.7.7.24), encoded by PA14_68200. Rhea 15225, 15226; KEGG R02328; MetaNetX MNXR99846.
- DTDPglucose => DTDP-4-dehydro-6-deoxy-D-glucose + H2O in the cytosol. DTDPglucose 4,6-dehydratase (EC 4.2.1.46), encoded by PA14_68170. Rhea 17221, 17222; KEGG R06513; MetaNetX MNXR104761.
- DTDP-4-dehydro-6-deoxy-D-glucose => DTDP-4-dehydro-6-deoxy-L-mannose in the cytosol. DTDP-4-dehydrorhamnose 3,5-epimerase (EC 5.1.3.13), encoded by PA14_68210. Rhea 16969, 16970; KEGG R06514; MetaNetX MNXR104759.
- DTDP-4-dehydro-6-deoxy-L-mannose + H+ + NADPH => DTDP-L-rhamnose + NADP+ in the cytosol. DTDP-4-dehydrorhamnose reductase (EC 1.1.1.133), encoded by PA14_68190 or PA14_11250. Rhea 21796, 21797; KEGG R02777; MetaNetX MNXR104760.

Subsystem: Streptomycin biosynthesis